Pathway figure: Cholesterol is synthesized via the mevalonate pathway
Paper: Rosuvastatin, inflammation, C-reactive protein, JUPITER, and primary prevention of cardiovascular disease – a perspective. Richard Kones. Drug Des Devel Ther. 2010;4:383-413. PMC3023269, F2

Caption: Cholesterol is synthesized via the mevalonate pathway. Acetyl-CoA forms 3-hydroxyl-3-methylglutaryl CoA (HMG-CoA) in several steps. The conversion of 3-hydroxy-3-methylglutaryl (HMG)-CoA to mevalonate, the rate-limiting step in cholesterol synthesis, is catalyzed by HMG-CoA reductase (HMGR), an enzyme within the endoplasmic reticulum. Rosuvastatin is an efficient competitive inhibitor of HMGR, reducing not only mevalonate levels, but also prenylated downstream products. The post-translational process of prenylation is needed for the function of small G proteins, including geranylgeranylation of Rho, Ras, and Rab, necessary for cellular signaling, transduction, and intermembrane translocation. As beneficial as statins are, there are obligatory molecular consequences inherent in their use, some related to their beneficial pleiotropic actions, but also to their side effects. Many steps and enzymes are omitted for clarity.
